hydroxyfasudil
Mus musculus, Comparative Toxicogenomics Database, MeSH C431085

Hydroxyfasudil results in decreased expression of mRNA:
- Lep (PMID 19254925)

Hydroxyfasudil results in decreased secretion of protein:
- Lep (PMID 19254925)
